The Deinococcus/Thermus Holin (D/T-Hol) Family (TC 1.E.41)

Transporter Classification Database family. Class 1: Channels/Pores; subclass 1.E: Holins. Superfamily: Holin III Superfamily.

The D/T-H family consists of a single protein with no close homologues. However, this protein is distantly related to Holin family 5 and other members of Holin Superfamily III.